PTDSS1 (Homo sapiens): relations recorded in Recon X
Pathway Commons derived these pairs by rule from the database's reactions. Any PMIDs belong to those reactions, and may not test the pair.

PTDSS1 catalyses a step that follows the step catalysed by ABCB4 [PMID 7912658, 11826283]; ATP10A [PMID 10198212, 10856717, 11353404]; ATP8A1 [PMID 10198212, 10856717, 11353404]; CEPT1 [PMID 9642289, 10191259, 10893425, 12216837, 12221122, 19014349]; CHAT [PMID 10861222]; CHPT1 [PMID 19014349]; HACD1 [PMID 8602861, 8661012, 10395894, 10721716, 15489334]; HACD2 [PMID 8602861, 8661012, 10395894, 10721716, 15489334]; PHOSPHO1 [PMID 15175005]; PLD2 [PMID 9395408, 9582313, 11182251]; PSPH [PMID 9188776, 9573387, 9642289, 12213811, 19014349]; PTDSS2 [PMID 19014349]; SELENOI; SHMT1 [PMID 8505317, 8611185, 9038835, 19014349]; SLC1A4 [PMID 14530974, 19014349]; SLC1A5 [PMID 14530974]; SLC22A2 [PMID 12883891]; SLC22A5 [PMID 12883891]; SLC38A1 [PMID 10747860, 10891391, 10930503, 11325958, 11342143, 11414754]; SLC38A2 [PMID 10747860, 10891391, 10930503, 11325958, 11342143, 11414754]; SLC38A4 [PMID 10747860, 10891391, 10930503, 11325958, 11342143, 11414754]; SLC38A5 [PMID 12845534, 19014349]; SLC3A1 [PMID 14770310]; SLC3A2 [PMID 10734121, 10863037, 14770310]; SLC5A7 [PMID 11027560, 11068039, 12675135].
PTDSS1 catalyses a step that follows the step catalysed by SLC6A14 [PMID 10747860, 10891391, 10930503, 11325958, 11342143, 11414754 and 1 more]; SLC7A10 [PMID 10734121, 10863037, 14770310]; SLC7A5 [PMID 14770309, 14770310]; SLC7A6 [PMID 14770309, 14770310]; SLC7A7 [PMID 14770310].
PTDSS1 catalyses a step that precedes the step catalysed by ABCB4 [PMID 7912658, 11826283]; ATP10A [PMID 10198212, 10856717, 11353404]; ATP8A1 [PMID 10198212, 10856717, 11353404]; CAD [PMID 6469715, 10347152]; CHAT [PMID 1339386, 9642289, 10861222, 19014349]; CHKA [PMID 9642289, 17007874, 19014349, 19915674]; CHKB [PMID 9642289, 17007874, 19014349, 19915674]; LRAT [PMID 1503811, 14596594, 15474300]; PLA2G2A [PMID 9272153, 9417066, 9642289, 12359733, 18614531, 19014349 and 1 more]; PLD2 [PMID 9395408, 9582313, 11182251]; PTDSS2 [PMID 19014349]; SDS [PMID 2674117]; SGMS1 [PMID 14685263]; SHMT1 [PMID 8505317, 8611185, 9038835]; SLC1A4 [PMID 14530974]; SLC1A5 [PMID 14530974]; SLC22A2 [PMID 12883891]; SLC22A5 [PMID 12883891]; SLC38A5 [PMID 12845534]; SLC3A1; SLC3A2 [PMID 10734121, 10863037, 14770310]; SLC5A7 [PMID 11027560, 11068039, 12675135]; SLC7A10 [PMID 10734121, 10863037, 14770310]; SLC7A5 [PMID 14770309, 14770310]; SLC7A6 [PMID 14770309, 14770310].
PTDSS1 catalyses a step that precedes the step catalysed by SLC7A9; SPTLC1; SPTLC2.
PTDSS1 controls consumption of 1,2-diacyl-sn-glycero-3-phosphocholine(1+) [PMID 19014349]; L-serine; choline; phosphatidyl-L-serine.
PTDSS1 controls production of 1,2-diacyl-sn-glycero-3-phosphocholine(1+); L-serine; choline [PMID 9642289, 19014349]; phosphatidyl-L-serine.